Possible Homo sapiens genes, matched automatically to the figure's text: GCA, CYP8B1, CYP7A1, CYP27A1, CYP7B1, SULT2A1

Caption: Synthetic and elimination pathways of GCDCA‐S. Bile acid synthesis proceeds via two distinct pathways: the classic pathway, which utilizes CYP7A1, and the alternative pathway, which is mediated by CYP27A1.24, 25 These pathways serve as the primary route for bile acid synthesis, accounting for more than 90% of total bile acid production in humans.24, 25 Many bile acids (e.g., CDCD, GCDCA), some of which are precursors of GCDCA‐S, have been reported as substrates of OATP1B transporters.14, 15, 26, 27 GCDCA‐S is eliminated via biliary and renal excretion. In the liver, OATP1B1/3 and NTCP transporters actively uptake GCDCA‐S from the portal blood in hepatocytes, after which it is secreted into the bile by MRP2 transporters.2, 14, 28 In the kidney, OAT3 transporters actively uptake GCDCA‐S from the renal blood into the proximal tubular cell.2, 22, 23 This process is followed by the apical efflux of GCDCA‐S from the proximal tubular cell into the tubular lumen via MRP2.22 CA, chenocholic acid; CDCA, chenodeoxycholic acid; CYP7A1, cholesterol 7α‐hydroxylase; CYP27A1, mitochondrial sterol 27‐hydroxylase; GCDCA, glycochenodeoxycholic acid; GCDCA‐S, glycochenodeoxycholic acid 3‐O‐sulfate; MRP2, multidrug resistance‐associated protein 2; NTCP, sodium taurocholate co‐transporting polypeptide; OAT, organic anion transporters; OATP, organic anion‐transporting polypeptides; SULT2A1, enzyme sulfotransferase 2A1; TCA, taurocholic acid; TCDCA, taurochenodeoxycholic acid. This figure was created with BioRender.com
Paper: Population Pharmacokinetic Modeling of Glycochenodeoxycholic Acid 3‐O‐Sulfate (GCDCA‐S) as Endogenous Biomarker of OATP1B3 and OAT3 Transporters. Yuki Ujihira, et al. Clin Pharmacol Ther. 2025 Dec;118(6). PMC12641067, F1
Pathway figure: Synthetic and elimination pathways of GCDCA‐S
